hypotaurine degradation

Source: MetaCyc pathway diagram

Processes:
1. hypotaurine + pyruvate => 2-sulfinoacetaldehyde + ala
   catalysed by: Tpa
2. 2-sulfinoacetaldehyde + H2O => acetaldehyde + H+ + sulfite
3. H2O + acetaldehyde + NAD+ => acetate + NADH + 2 H+
   catalysed by: Adh; fatty aldehyde dehydrogenase [peroxisomal membrane]; ALDHI; benzaldehyde dehydrogenase; Ald

Identifier: PWY-7387
